3-Methylglutaconic Aciduria Type IV
Source: PathBank, through Pathway Commons. Organism: Homo sapiens.
Pathway Commons derived these pairs by rule from the database's reactions. Any PMIDs belong to those reactions, and may not test the pair.

Binary relations derived from the pathway's reactions:
ABAT catalyses a step that precedes the step catalysed by ALDH2, AOX1; ALDH6A1 [PMID 1527093, 6418146, 10947204, 11238307, 15304357].
ACAA2 catalyses a step that precedes the step catalysed by ACAT1 [PMID 676035, 3709573, 4721607, 7649996, 7775433, 7923814 and 14 more]; ALDH6A1 [PMID 1527093, 4721607, 6418146, 7649996, 7775433, 7923814 and 11 more]; DBT [PMID 1429740, 2188967, 2914958, 4721607, 7649996, 7775433 and 15 more]; HMGCS2 [PMID 7649996, 7775433, 7893153, 7923814, 9469587, 9568246 and 10 more]; PCCA, PCCB [PMID 3460076, 8188292, 9469587, 9819701, 10407780].
ACAD8 catalyses a step that precedes the step catalysed by ACADM, ACADS, ACADSB; ECHS1 [PMID 2565344, 3035565, 7558027, 7698750, 8276399, 8824301 and 8 more].
ACADM catalyses a step that precedes the step catalysed by ACAD8, ACADSB [PMID 1047780, 2565344, 3035565, 7698750, 8276399, 8973539 and 10 more]; ACADS [PMID 1047780, 2565344, 3035565, 7698750, 8276399, 8973539 and 9 more]; ECHS1 [PMID 1047780, 2565344, 3035565, 3597357, 7558027, 7698750 and 19 more]; IVD [PMID 1047780, 8973539, 9214289, 9469587, 9819701, 10407780 and 1 more].
ACADS catalyses a step that precedes the step catalysed by ACAD8, ACADSB [PMID 2565344, 3035565, 7698750, 8276399, 12359132, 12359260 and 1 more]; ACADM [PMID 2565344, 3035565, 7698750, 8276399, 12359132, 12359260 and 3 more]; ECHS1 [PMID 2565344, 3035565, 3597357, 7558027, 7698750, 8276399 and 9 more]; IVD.
ACADSB catalyses a step that precedes the step catalysed by ACAD8 [PMID 1047780, 2565344, 3035565, 7698750, 8276399, 8973539 and 8 more]; ACADM [PMID 1047780, 1730577, 1912723, 2565344, 3035565, 7318031 and 14 more]; ACADS [PMID 1047780, 2565344, 3035565, 7698750, 8276399, 8973539 and 9 more]; ECHS1 [PMID 1047780, 1730577, 1912723, 1988037, 2112956, 2565344 and 21 more]; IVD [PMID 1047780, 8973539, 9214289, 9469587, 9819701, 10407780 and 1 more].
ACAT1 catalyses a step that precedes the step catalysed by ACAA2 [PMID 676035, 3597357, 3709573, 4062874, 4721607, 7649996 and 17 more]; ALDH2; ALDH6A1 [PMID 676035, 1527093, 6418146, 10947204, 17371050, 20167786 and 1 more]; BCKDHA, DBT [PMID 676035, 1429740, 2188967, 2365818, 2914958, 3718468 and 8 more]; BCKDHB [PMID 676035, 1429740, 2188967, 2365818, 2699399, 2914958 and 10 more]; DLD [PMID 676035, 1429740, 1542694, 2188967, 2365818, 2914958 and 19 more]; HMGCS2 [PMID 676035, 3709573, 5725512, 7893153, 11479731, 17371050]; OXCT1 [PMID 10964512, 11756565].
ALDH6A1 catalyses a step that precedes the step catalysed by ACADM [PMID 1527093, 2565344, 3035565, 7698750, 8276399, 10947204 and 3 more]; ACAT1 [PMID 676035, 1527093, 6418146, 10947204, 17371050]; HMGCS2 [PMID 1527093, 6418146, 7893153, 10947204]; MCCC1, MCCC2 [PMID 10947204, 11170888]; PCCA, PCCB [PMID 1527093, 3460076, 6765947, 8188292, 8434582, 10947204 and 2 more].
AUH catalyses a step that precedes the step catalysed by HMGCL [PMID 3082934, 8027038, 11129331, 11738050, 12434311].
BCAT1 catalyses a step that precedes the step catalysed by BCKDHA, BCKDHB [PMID 2365818, 6933702, 9621512].
BCKDHA catalyses a step that precedes the step catalysed by BCKDHB [PMID 1429740, 2699399, 2914958, 9665099]; PCCA, PCCB [PMID 3718468, 8434582].
BCKDHB catalyses a step that precedes the step catalysed by BCKDHA; PCCA, PCCB [PMID 3718468, 8434582].
DBT catalyses a step that precedes the step catalysed by ACAD8 [PMID 1429740, 2365818, 2914958, 11013134]; ACADM [PMID 1429740, 2914958, 11013134]; ACADSB [PMID 1429740, 2914958, 9621512, 11013134]; ACADS, DLD; IVD [PMID 1429740, 2365818, 2914958, 7640268, 9214289]; PCCA, PCCB [PMID 3718468, 8434582].
DLD catalyses a step that precedes the step catalysed by BCKDHA, HSD17B10; BCKDHB [PMID 1429740, 2699399, 2914958, 9665099, 15355973]; HMGCS2 [PMID 3174635, 7893153, 9045657, 11479731, 12372595, 16049940 and 1 more]; PCCA, PCCB [PMID 3718468, 8434582].
ECHS1 catalyses a step that precedes the step catalysed by ABAT; ACADM [PMID 1047780, 2565344, 3035565, 7698750, 7923814, 8188708 and 15 more]; ALDH2 [PMID 12654921, 20195903, 20490924]; ALDH6A1 [PMID 1527093, 6418146, 8188708, 10947204, 11580916]; AOX1 [PMID 4452359, 6137188, 7567999, 7834997, 8962082, 11750882]; HIBCH [PMID 8824301, 13457352, 26251176]; HMGCS2 [PMID 7893153, 20195903, 20490924]; HSD17B10 [PMID 1121275, 4452359, 6137188, 7558027, 7567999, 7649996 and 26 more].
HIBADH catalyses a step that precedes the step catalysed by ABAT [PMID 7527207, 16466957]; ALDH2, AOX1; ALDH6A1 [PMID 1527093, 7527207, 10947204, 13416257, 16466957].
HIBCH catalyses a step that precedes the step catalysed by ACAA2 [PMID 13457352, 18371312]; ACAT1 [PMID 3709573, 5725512, 8824301, 13457352, 17371050]; ALDH2, ECHS1; ALDH6A1 [PMID 1527093, 8824301, 10947204, 13457352]; BCKDHA, BCKDHB, DBT [PMID 2188967, 2365818, 3718468, 7918575, 8824301, 9621512 and 4 more]; DLD [PMID 2188967, 2365818, 3174635, 3718468, 7918575, 8076640 and 12 more]; HIBADH [PMID 8824301, 13416257, 13457352, 16466957].
HMGCL catalyses a step that precedes the step catalysed by ACAA2 [PMID 4721607, 7649996, 7775433, 7923814, 8241273, 8440722 and 10 more]; ACAT1 [PMID 676035, 8027038, 8440722, 11129331, 17371050, 20167786 and 1 more]; HMGCS2 [PMID 7893153, 8027038, 8440722, 11129331, 11479731]; OXCT1 [PMID 6016620, 8027038, 8440722, 8751852, 10964512, 11129331 and 1 more].
HMGCS2 catalyses a step that precedes the step catalysed by ACAA2 [PMID 7649996, 7775433, 7893153, 7923814, 9469587, 9568246 and 10 more]; ACADSB, ALDH2; ACAT1 [PMID 676035, 3709573, 5725512, 7893153, 11479731, 17371050]; ALDH6A1 [PMID 1527093, 6418146, 7893153, 10947204, 11479731]; BCKDHA, DBT [PMID 1429740, 2188967, 2365818, 2914958, 3718468, 7893153 and 6 more]; BCKDHB [PMID 1429740, 2188967, 2365818, 2699399, 2914958, 3718468 and 8 more]; DLD [PMID 1429740, 1542694, 2188967, 2365818, 2914958, 3174635 and 17 more]; HMGCL [PMID 7893153, 8027038, 8440722, 11129331, 11479731].
HSD17B10 catalyses a step that precedes the step catalysed by ACAA2 [PMID 7567999, 7649996, 7775433, 7846063, 7923814, 7946524 and 15 more]; ALDH2, DLD; HMGCS2 [PMID 7893153, 17143551, 17143552].
IVD catalyses a step that precedes the step catalysed by ACADM, ACADS, ACADSB.
MCEE catalyses a step that precedes the step catalysed by MMUT [PMID 1346616, 1670635, 1970180, 1977311, 2567699, 7909321 and 13 more].
MMUT catalyses a step that precedes the step catalysed by OXCT1 [PMID 1346616, 2567699, 6016620, 8751852, 8990001, 10964512 and 7 more].
OXCT1 catalyses a step that precedes the step catalysed by ACAA2 [PMID 18371312]; ACAT1 [PMID 3709573, 6016620, 8751852, 10964512, 11756565, 17371050]; HMGCS2 [PMID 6016620, 7893153, 8751852, 10964512, 11479731, 11756565].
Each of PCCA, PCCB catalyses a step that precedes the step catalysed by MCEE [PMID 3460076, 6765947, 8188292, 8434582, 11481338, 13752080 and 2 more].
Coenzyme A is consumed under control of ACAA2, ALDH6A1, DBT.
acetoacetic acid is consumed under control of OXCT1 [PMID 8751852, 11756565].
acetoacetyl-CoA is consumed under control of HMGCS2.
acetyl-CoA is consumed under control of ACAT1, HMGCS2.
water is consumed under control of ALDH2, ALDH6A1, HMGCS2.
succinyl-CoA is consumed under control of OXCT1.
(2S,3S)-3-hydroxy-2-methylbutanoyl-CoA is consumed under control of HSD17B10 [PMID 12696021, 15342248].
(R)-methylmalonyl-CoA is consumed under control of MMUT [PMID 1670635, 1970180, 1977311, 2567699, 7909321, 8990001 and 10 more].
(S)-methylmalonyl-CoA is consumed under control of MCEE [PMID 11481338, 13934211].
(3S)-3-hydroxy-3-methylglutaryl-CoA is consumed under control of HMGCL [PMID 8440722, 11111079, 11129331].
2-methylacetoacetyl-CoA is consumed under control of ACAA2, HSD17B10.
2-methylbutanoyl-CoA is consumed under control of ACADM, ACADS, ACADSB.
2-methylcrotonoyl-CoA is consumed under control of ACADM, ECHS1.
isobutyryl-CoA is consumed under control of ACAD8, ACADM, ACADS, ACADSB.
3-methylbut-2-enoyl-CoA is consumed under control of ACADM, MCCC1, MCCC2.
isovaleryl-CoA is consumed under control of ACADM, IVD.
trans-3-methylglutaconyl-CoA is consumed under control of AUH [PMID 3082934, 11738050, 12434311].
propionyl-CoA is consumed under control of PCCA, PCCB [PMID 6765947, 13752080, 16023992].
Each of L-leucine, L-valine, L-isoleucine is consumed under control of BCAT1 [PMID 6933702, 9165094].
NAD(+) is consumed under control of ALDH2, ALDH6A1, DLD.
Each of L-glutamic acid, (S)-3-aminoisobutyric acid is consumed under control of ABAT.
Each of 3-methyl-2-oxobutanoic acid, lipoamide, 3-methyl-2-oxovaleric acid, 4-methyl-2-oxopentanoic acid, 2-methyl-1-hydroxypropylthiamine diphosphate, 3-Methyl-1-hydroxybutyl-ThPP, thiamine(1+) diphosphate is consumed under control of BCKDHA, BCKDHB.
hydrogencarbonate is consumed under control of MCCC1, MCCC2 [PMID 7059658, 7356336, 11170888, 11181649, 11406611, 16023992]; PCCA, PCCB [PMID 3460076, 8188292, 8434582].
Each of S(8)-(2-methylpropanoyl)dihydrolipoamide, S(8)-(3-methylbutanoyl)dihydrolipoamide, S(8)-(2-methylbutanoyl)dihydrolipoamide is consumed under control of DBT.
dihydrolipoamide is consumed under control of DLD [PMID 15355973].
methacrylyl-CoA is consumed under control of ACADM; ECHS1 [PMID 9073515, 26251176].
(S)-methylmalonaldehydic acid is consumed under control of ABAT, ALDH2, ALDH6A1, AOX1.
(S)-3-hydroxyisobutyryl-CoA is consumed under control of HIBCH [PMID 8824301].
3-hydroxyisovaleryl-CoA is consumed under control of ECHS1.
2-oxoglutaric acid is consumed under control of ABAT, BCAT1.
(S)-3-hydroxyisobutyric acid is consumed under control of ECHS1, HIBADH.
Coenzyme A is used to produce 2-methylbutanoyl-CoA, NADH, acetyl-CoA, dihydrolipoamide, hydrogencarbonate, isobutyryl-CoA, isovaleryl-CoA, propionyl-CoA.
Each of acetoacetic acid, succinyl-CoA is used to produce acetoacetyl-CoA, succinic acid.
acetoacetyl-CoA is used to produce (3S)-3-hydroxy-3-methylglutaryl-CoA, Coenzyme A.
acetyl-CoA is used to produce (3S)-3-hydroxy-3-methylglutaryl-CoA, Coenzyme A, acetoacetyl-CoA.
water is used to produce (3S)-3-hydroxy-3-methylglutaryl-CoA, Coenzyme A, NADH, methylmalonic acid, propionyl-CoA; hydrogencarbonate [PMID 7011879, 7574487, 7672338, 10677517, 10938543, 11101628 and 10 more].
(2S,3S)-3-hydroxy-2-methylbutanoyl-CoA is used to produce 2-methylacetoacetyl-CoA [PMID 12696021, 15342248].
(R)-methylmalonyl-CoA is used to produce succinyl-CoA.
(S)-methylmalonyl-CoA is used to produce (R)-methylmalonyl-CoA [PMID 11481338, 13934211].
(3S)-3-hydroxy-3-methylglutaryl-CoA is used to produce acetoacetic acid [PMID 8440722]; acetyl-CoA.
2-methylacetoacetyl-CoA is used to produce acetyl-CoA; (2S,3S)-3-hydroxy-2-methylbutanoyl-CoA [PMID 12696021, 15342248]; propionyl-CoA [PMID 17371050].
2-methylbutanoyl-CoA is used to produce 2-methylcrotonoyl-CoA.
2-methylcrotonoyl-CoA is used to produce (2S,3S)-3-hydroxy-2-methylbutanoyl-CoA, 2-methylbutanoyl-CoA.
isobutyryl-CoA is used to produce methacrylyl-CoA.
3-methylbut-2-enoyl-CoA is used to produce isovaleryl-CoA, trans-3-methylglutaconyl-CoA.
Each of isovaleryl-CoA, 3-hydroxyisovaleryl-CoA is used to produce 3-methylbut-2-enoyl-CoA.
trans-3-methylglutaconyl-CoA is used to produce (3S)-3-hydroxy-3-methylglutaryl-CoA.
propionyl-CoA is used to produce (S)-methylmalonyl-CoA [PMID 6765947, 13752080, 16023992].
L-leucine is used to produce 4-methyl-2-oxopentanoic acid, L-glutamic acid.
NAD(+) is used to produce NADH, hydrogencarbonate, hydron, lipoamide, methylmalonic acid, propionyl-CoA.
L-glutamic acid is used to produce (S)-3-aminoisobutyric acid, 2-oxoglutaric acid.
L-valine is used to produce 3-methyl-2-oxobutanoic acid, L-glutamic acid.
Each of 3-methyl-2-oxobutanoic acid, 3-methyl-2-oxovaleric acid is used to produce 2-methyl-1-hydroxypropylthiamine diphosphate.
L-isoleucine is used to produce 3-methyl-2-oxovaleric acid, L-glutamic acid.
lipoamide is used to produce S(8)-(2-methylbutanoyl)dihydrolipoamide, S(8)-(2-methylpropanoyl)dihydrolipoamide, S(8)-(3-methylbutanoyl)dihydrolipoamide [PMID 11839747, 12387880, 15576032]; thiamine(1+) diphosphate.
hydrogencarbonate is used to produce (S)-methylmalonyl-CoA; trans-3-methylglutaconyl-CoA [PMID 7356336, 11181649, 11406611, 16023992].
S(8)-(2-methylpropanoyl)dihydrolipoamide is used to produce isobutyryl-CoA; dihydrolipoamide [PMID 1429740, 1943690, 2699399, 7963542, 9665099, 10966480].
dihydrolipoamide is used to produce NADH, hydron; lipoamide [PMID 15355973].
S(8)-(3-methylbutanoyl)dihydrolipoamide is used to produce isovaleryl-CoA; dihydrolipoamide [PMID 1943690].
methacrylyl-CoA is used to produce isobutyryl-CoA; (S)-3-hydroxyisobutyryl-CoA [PMID 9073515, 26251176].
(S)-methylmalonaldehydic acid is used to produce (S)-3-aminoisobutyric acid, 2-oxoglutaric acid, NADH, hydrogen peroxide, hydrogencarbonate, methylmalonic acid, propionyl-CoA.
(S)-3-hydroxyisobutyryl-CoA is used to produce (S)-3-hydroxyisobutyric acid, Coenzyme A.
S(8)-(2-methylbutanoyl)dihydrolipoamide is used to produce 2-methylbutanoyl-CoA; dihydrolipoamide [PMID 1943690].
methylmalonic acid is used to produce (R)-methylmalonyl-CoA.
2-oxoglutaric acid is used to produce (S)-methylmalonaldehydic acid, 3-methyl-2-oxobutanoic acid, 3-methyl-2-oxovaleric acid, 4-methyl-2-oxopentanoic acid, L-glutamic acid.
(S)-3-aminoisobutyric acid is used to produce (S)-methylmalonaldehydic acid, L-glutamic acid.
(S)-3-hydroxyisobutyric acid is used to produce (S)-methylmalonaldehydic acid.
4-methyl-2-oxopentanoic acid is used to produce 3-Methyl-1-hydroxybutyl-ThPP.
2-methyl-1-hydroxypropylthiamine diphosphate is used to produce S(8)-(2-methylbutanoyl)dihydrolipoamide, S(8)-(2-methylpropanoyl)dihydrolipoamide, thiamine(1+) diphosphate.
3-Methyl-1-hydroxybutyl-ThPP is used to produce S(8)-(3-methylbutanoyl)dihydrolipoamide, thiamine(1+) diphosphate.
thiamine(1+) diphosphate is used to produce 2-methyl-1-hydroxypropylthiamine diphosphate, 3-Methyl-1-hydroxybutyl-ThPP.
ABAT controls production of (S)-3-aminoisobutyric acid, (S)-methylmalonaldehydic acid, 2-oxoglutaric acid, L-glutamic acid.
ACAA2 controls production of acetyl-CoA, propionyl-CoA.
ACAD8 controls production of methacrylyl-CoA [PMID 9889013, 11013134, 12359132, 14752098].
ACADM controls production of 2-methylbutanoyl-CoA, 2-methylcrotonoyl-CoA, 3-methylbut-2-enoyl-CoA, isobutyryl-CoA, isovaleryl-CoA; methacrylyl-CoA [PMID 11013134].
ACADS controls production of 2-methylcrotonoyl-CoA, methacrylyl-CoA.
ACADSB controls production of 2-methylcrotonoyl-CoA [PMID 10832746, 11013134]; methacrylyl-CoA.
ACAT1 controls production of Coenzyme A, acetoacetyl-CoA.
ALDH2 controls production of NADH, methylmalonic acid.
ALDH6A1 controls production of propionyl-CoA [PMID 1527093, 10947204]; NADH; hydrogencarbonate [PMID 10947204].
AOX1 controls production of hydrogen peroxide [PMID 43154, 6380540, 11050152, 11306106, 14709625, 22279051]; methylmalonic acid.
AUH controls production of (3S)-3-hydroxy-3-methylglutaryl-CoA [PMID 3082934, 12434311].
BCAT1 controls production of 3-methyl-2-oxovaleric acid, 4-methyl-2-oxopentanoic acid, L-glutamic acid; 3-methyl-2-oxobutanoic acid [PMID 16141215].
BCKDHA controls production of 2-methyl-1-hydroxypropylthiamine diphosphate, 3-Methyl-1-hydroxybutyl-ThPP, S(8)-(2-methylbutanoyl)dihydrolipoamide, S(8)-(2-methylpropanoyl)dihydrolipoamide, S(8)-(3-methylbutanoyl)dihydrolipoamide, thiamine(1+) diphosphate.
BCKDHB controls production of S(8)-(2-methylpropanoyl)dihydrolipoamide [PMID 2699399, 9665099]; 2-methyl-1-hydroxypropylthiamine diphosphate, 3-Methyl-1-hydroxybutyl-ThPP, S(8)-(2-methylbutanoyl)dihydrolipoamide, S(8)-(3-methylbutanoyl)dihydrolipoamide, thiamine(1+) diphosphate.
DBT controls production of 2-methylbutanoyl-CoA, dihydrolipoamide, isobutyryl-CoA, isovaleryl-CoA.
DLD controls production of NADH, hydron; lipoamide [PMID 15355973].
ECHS1 controls production of (2S,3S)-3-hydroxy-2-methylbutanoyl-CoA, (S)-methylmalonaldehydic acid, 3-methylbut-2-enoyl-CoA; (S)-3-hydroxyisobutyryl-CoA [PMID 9073515, 26251176].
HIBADH controls production of (S)-methylmalonaldehydic acid.
HIBCH controls production of (S)-3-hydroxyisobutyric acid, Coenzyme A.
HMGCL controls production of acetoacetic acid [PMID 8440722]; acetyl-CoA.
HMGCS2 controls production of Coenzyme A; (3S)-3-hydroxy-3-methylglutaryl-CoA [PMID 1358203, 7893153, 11479731].
HSD17B10 controls production of (2S,3S)-3-hydroxy-2-methylbutanoyl-CoA; 2-methylacetoacetyl-CoA [PMID 12696021, 15342248].
IVD controls production of 3-methylbut-2-enoyl-CoA.
Each of MCCC1, MCCC2 controls production of trans-3-methylglutaconyl-CoA [PMID 7356336, 11170888, 11181649, 11406611, 16023992].
MCEE controls production of (R)-methylmalonyl-CoA [PMID 11481338, 13934211].
MMUT controls production of succinyl-CoA.
OXCT1 controls production of acetoacetyl-CoA, succinic acid.
Each of PCCA, PCCB controls production of (S)-methylmalonyl-CoA [PMID 6765947, 13752080, 16023992].
Coenzyme A reacts with (S)-methylmalonaldehydic acid, 2-methylacetoacetyl-CoA, NAD(+), S(8)-(2-methylbutanoyl)dihydrolipoamide, S(8)-(2-methylpropanoyl)dihydrolipoamide, S(8)-(3-methylbutanoyl)dihydrolipoamide, water.
acetoacetic acid reacts with succinyl-CoA.
acetoacetyl-CoA reacts with acetyl-CoA, water.
acetyl-CoA reacts with water.
water reacts with (S)-methylmalonaldehydic acid, NAD(+).
Each of 3-methylbut-2-enoyl-CoA, propionyl-CoA reacts with hydrogencarbonate.
Each of L-leucine, L-valine, L-isoleucine reacts with 2-oxoglutaric acid.
NAD(+) reacts with (S)-methylmalonaldehydic acid, dihydrolipoamide.
L-glutamic acid reacts with (S)-methylmalonaldehydic acid.
Each of 3-methyl-2-oxobutanoic acid, 3-methyl-2-oxovaleric acid, 4-methyl-2-oxopentanoic acid reacts with thiamine(1+) diphosphate.
lipoamide reacts with 2-methyl-1-hydroxypropylthiamine diphosphate, 3-Methyl-1-hydroxybutyl-ThPP.
2-oxoglutaric acid reacts with (S)-3-aminoisobutyric acid.
2-methyl-1-hydroxypropylthiamine diphosphate reacts with 3-Methyl-1-hydroxybutyl-ThPP.
Found in complexes with one another: BCKDHA, BCKDHB [PMID 3593587, 10745006, 14681455, 17329260].

Genes (30): ABAT, ACAA2, ACAD8, ACADM, ACADS, ACADSB, ACAT1, ALDH2, ALDH6A1, AOX1, AUH, BCAT1, BCKDHA, BCKDHB, DBT, DLD, ECHS1, HIBADH, HIBCH, HMGCL, HMGCS2, HSD17B10, IVD, MCCC1, MCCC2, MCEE, MMUT, OXCT1, PCCA, PCCB
Small molecules (47): (2S,3S)-3-hydroxy-2-methylbutanoyl-CoA; (3S)-3-hydroxy-3-methylglutaryl-CoA; (R)-methylmalonyl-CoA; (S)-3-aminoisobutyric acid; (S)-3-hydroxyisobutyric acid; (S)-3-hydroxyisobutyryl-CoA; (S)-methylmalonaldehydic acid; (S)-methylmalonyl-CoA; 2-methyl-1-hydroxypropylthiamine diphosphate; 2-methylacetoacetyl-CoA; 2-methylbutanoyl-CoA; 2-methylcrotonoyl-CoA; 2-oxoglutaric acid; 3-Methyl-1-hydroxybutyl-ThPP; 3-hydroxyisovaleryl-CoA; 3-methyl-2-oxobutanoic acid; 3-methyl-2-oxovaleric acid; 3-methylbut-2-enoyl-CoA; 4-methyl-2-oxopentanoic acid; Coenzyme A; L-glutamic acid; L-isoleucine; L-leucine; L-valine; NAD(+); NADH; S(8)-(2-methylbutanoyl)dihydrolipoamide; S(8)-(2-methylpropanoyl)dihydrolipoamide; S(8)-(3-methylbutanoyl)dihydrolipoamide; acetoacetic acid; acetoacetyl-CoA; acetyl-CoA; dihydrolipoamide; hydrogen peroxide; hydrogencarbonate; hydron; isobutyryl-CoA; isovaleryl-CoA; lipoamide; methacrylyl-CoA; methylmalonic acid; propionyl-CoA; succinic acid; succinyl-CoA; thiamine(1+) diphosphate; trans-3-methylglutaconyl-CoA; water